Synj1: innate immunity interactions
Curated in InnateDB. Organism: Mus musculus.

Eed interacts with Synj1 (physical association). coimmunoprecipitation, stem cell, embryo, PMID 24457600; affinity chromatography technology, PMID 24457600